2-hydroxymethylglutarate dehydrogenase
EC 1.1.1.291
Class: Oxidoreductases > Acting on the CH-OH group of donors > With NAD+ or NADP+ as acceptor
Systematic name: (S)-2-hydroxymethylglutarate:NAD+ oxidoreductase
Also called: HgD

## Reaction
(S)-2-hydroxymethylglutarate + NAD+ = 2-formylglutarate + NADH + H+

## Reactions in KEGG
2-Formylglutarate + NADH + H+ <=> (S)-2-(Hydroxymethyl)glutarate + NAD+ (R07985)

## Substrates
(S)-2-hydroxymethylglutarate; NAD+

## Products
2-formylglutarate; NADH; H+

## Pathways
Nicotinate and nicotinamide metabolism (map00760)
Microbial metabolism in diverse environments (map01120)

## Comment
NADP+ cannot replace NAD+. Forms part of the nicotinate-fermentation catabolism pathway in Eubacterium barkeri. Other enzymes involved in this pathway are EC 1.17.1.5 (nicotinate dehydrogenase), EC 1.3.7.1 (6-hydroxynicotinate reductase), EC 3.5.2.18 (enamidase), EC 5.4.99.4 (2-methyleneglutarate mutase), EC 5.3.3.6 (methylitaconate Delta-isomerase), EC 4.2.1.85 (dimethylmaleate hydratase) and EC 4.1.3.32 (2,3-dimethylmalate lyase).

## Orthologs
2-hydroxymethylglutarate dehydrogenase (hgd, K19647)

## History
EC 1.1.1.291 created 2006

## References
Alhapel A et al. Molecular and functional analysis of nicotinate catabolism in Eubacterium barkeri. Proc Natl Acad Sci U S A 103:12341-6 (2006) PMID:16894175
